Drug group: Sabizabulin
KEGG drug group DG03253

Members
* D12519  Sabizabulin (USAN/INN)
* D12520  Sabizabulin hydrochloride (USAN)
